Components of the MAP kinase pathway targeted by small molecule inhibitors
Targeting RTK Signaling Pathways in Cancer. Tarik Regad. Cancers (Basel). 2015 Sep;7(3):1758-1784. PMC4586793, F3

Schematic representation of components of the MAP kinase pathway targeted by small molecule inhibitors. The inhibitors (small molecule inhibitors and/or peptides) have been developed to target Raf, MEK, JNK1/2, p38 and ERK5.

Possible Homo sapiens genes, matched automatically to the figure's text: MAP3K2, MAP3K8, MAP3K5, MAP3K3, MAP3K4, MAP2K1, MAP3K7, MAP2K6, MAPK11, BRAF, MAP3K6, MAP3K12, MAP3K19, MAP3K21, MAPK8, MAP2K3, MAPK10, MAP3K14, RAF1, MAPK14, ARAF, MAP3K15, MAP3K1, MAP3K11, MAP3K9, MAP3K10, TAOK2, NRAS, TAOK3, MAP3K20, TAOK1, MAPK12, MAP2K2, MAPK7, MAP3K13, MAPK1, KRAS, MAPK3, MAPK9, HRAS, MAPK13, GRB2
